Dimethylformamide
Homo sapiens, Comparative Toxicogenomics Database, MeSH D004126

Dimethylformamide results in increased expression of protein:
- H2AX, MRE11, RAD50, RAD51, XRCC2, XRCC3 (PMID 26387567)
- BAX, BCL2L1, CYP2E1 (PMID 29984871)
- TNFSF10 (PMID 18063697)

Dimethylformamide results in increased expression of mRNA:
- LTF, MPO, NCF1, TNFSF10 (PMID 18063697)
- MRE11, RAD50, RAD51, XRCC3 (PMID 26387567)

Dimethylformamide results in increased expression of protein modified form:
- CASP3, CASP9, TP53 (PMID 29984871)

Dimethylformamide results in decreased expression of mRNA:
- HMOX1, NQO1 (PMID 31875996)

Dimethylformamide results in decreased expression of protein:
- HMOX1, NQO1 (PMID 31875996)

Dimethylformamide results in increased phosphorylation of protein:
- MAPK1, MAPK3 (PMID 31875996)

Dimethylformamide results in decreased activity of protein:
- NFE2L2 (PMID 31875996)

Dimethylformamide results in decreased degradation of protein:
- RXRA (PMID 31875996)

Dimethylformamide affects the expression of mRNA:
- XRCC2 (PMID 26387567)

Interactions in context:
- Thiocarbamates analog inhibits the reaction [Dimethylformamide results in increased expression of BAX protein] (PMID 29984871)
- Thiocarbamates analog inhibits the reaction [Dimethylformamide results in decreased expression of BCL2L1 protein] (PMID 29984871)
- CAT protein inhibits the reaction [Dimethylformamide results in increased expression of CASP3 protein modified form] (PMID 29984871)
- Thiocarbamates analog inhibits the reaction [Dimethylformamide results in increased expression of CASP3 protein modified form] (PMID 29984871)
- CAT protein inhibits the reaction [Dimethylformamide results in increased expression of CASP9 protein modified form] (PMID 29984871)
- Thiocarbamates analog inhibits the reaction [Dimethylformamide results in increased expression of CASP9 protein modified form] (PMID 29984871)
- CAT protein inhibits the reaction [Dimethylformamide results in increased expression of TP53 protein] (PMID 29984871)
- CYP2E1 polymorphism results in increased abundance of Dimethylformamide metabolite (PMID 31501917)
- CYP2E1 protein polymorphism affects the metabolism of Dimethylformamide (PMID 11305777)
- CYP2E1 protein results in increased metabolism of Dimethylformamide (PMID 9817075)
- CYP2E1 protein results in increased oxidation of Dimethylformamide (PMID 10207612)
- Alitretinoin inhibits the reaction [Dimethylformamide results in decreased expression of HMOX1 protein] (PMID 31875996)
- U 0126 inhibits the reaction [Dimethylformamide results in decreased expression of HMOX1 protein] (PMID 31875996)
- [Dimethylformamide results in increased phosphorylation of MAPK1 protein] which results in increased phosphorylation of RXRA protein (PMID 31875996)
- U 0126 inhibits the reaction [Dimethylformamide results in increased phosphorylation of MAPK1 protein] (PMID 31875996)
- [Dimethylformamide results in increased phosphorylation of MAPK3 protein] which results in increased phosphorylation of RXRA protein (PMID 31875996)
- U 0126 inhibits the reaction [Dimethylformamide results in increased phosphorylation of MAPK3 protein] (PMID 31875996)
- Alitretinoin inhibits the reaction [Dimethylformamide results in decreased activity of NFE2L2 protein] (PMID 31875996)
- Dimethylformamide promotes the reaction [NFE2L2 protein binds to RXRA protein] (PMID 31875996)
- U 0126 inhibits the reaction [Dimethylformamide results in decreased activity of NFE2L2 protein] (PMID 31875996)
- Alitretinoin inhibits the reaction [Dimethylformamide results in decreased expression of NQO1 protein] (PMID 31875996)
- U 0126 inhibits the reaction [Dimethylformamide results in decreased expression of NQO1 protein] (PMID 31875996)
- Alitretinoin inhibits the reaction [Dimethylformamide results in decreased degradation of RXRA protein] (PMID 31875996)
- U 0126 inhibits the reaction [Dimethylformamide results in decreased degradation of RXRA protein] (PMID 31875996)
- Dimethylformamide inhibits the reaction [SULT1A1 protein results in increased sulfation of 1-hydroxypyrene] (PMID 14570759)
- Dimethylformamide inhibits the reaction [SULT1A1 protein results in increased sulfation of 4-nitrophenol] (PMID 14570759)
- Dimethylformamide inhibits the reaction [SULT1A3 protein results in increased sulfation of 1-hydroxypyrene] (PMID 14570759)
- Dimethylformamide inhibits the reaction [SULT2A1 protein results in increased sulfation of 1-hydroxypyrene] (PMID 14570759)
- Thiocarbamates analog inhibits the reaction [Dimethylformamide results in increased expression of TP53 protein] (PMID 29984871)

Effects on cell and tissue processes:
- Dimethylformamide promotes the reaction [alpha-pyrrolidinononanophenone results in increased cell death], in Neurons, Cell Line, Tumor (PMID 28578026)
- Dimethylformamide results in increased cell death, in Liver, Cell Line (PMID 26387567)
- Dimethylformamide results in increased cellular response to DNA damage stimulus, in Liver, Cell Line (PMID 26387567)
- [Dimethylformamide affects glutathione metabolic process] which results in decreased abundance of Glutathione, in Liver, Cell Line (PMID 31875996)
- Dimethylformamide results in increased negative regulation of catalase activity, in Liver, Cell Line (PMID 31875996)
- CAT protein inhibits the reaction [Dimethylformamide results in increased negative regulation of cell population proliferation], in Liver, Cell Line (PMID 29984871)
- Dimethylformamide results in increased negative regulation of cell population proliferation, in Liver, Cell Line (PMID 29984871)
- Thiocarbamates analog inhibits the reaction [Dimethylformamide results in increased negative regulation of cell population proliferation], in Liver, Cell Line (PMID 29984871)
- Dimethylformamide results in increased negative regulation of superoxide dismutase activity, in Liver, Cell Line (PMID 31875996)
- Alitretinoin inhibits the reaction [Dimethylformamide results in increased positive regulation of apoptotic process], in Liver, Cell Line (PMID 31875996)
- CAT protein inhibits the reaction [Dimethylformamide results in increased positive regulation of apoptotic process], in Liver, Cell Line (PMID 29984871)
- Dimethylformamide results in increased positive regulation of apoptotic process, in Liver, Cell Line (PMID 29984871, 31875996)
- Thiocarbamates analog inhibits the reaction [Dimethylformamide results in increased positive regulation of apoptotic process], in Liver, Cell Line (PMID 29984871)
- CAT protein inhibits the reaction [Dimethylformamide results in decreased positive regulation of mitochondrial membrane potential], in Liver, Cell Line (PMID 29984871)
- Dimethylformamide results in decreased positive regulation of mitochondrial membrane potential, in Liver, Cell Line (PMID 29984871)
- Acetylcysteine inhibits the reaction [Dimethylformamide results in increased positive regulation of reactive oxygen species biosynthetic process], in Liver, Cell Line (PMID 31875996)
- Alitretinoin inhibits the reaction [Dimethylformamide results in increased positive regulation of reactive oxygen species biosynthetic process], in Liver, Cell Line (PMID 31875996)
- Dimethylformamide results in increased positive regulation of reactive oxygen species biosynthetic process, in Liver, Cell Line (PMID 29984871, 31875996)
- Thiocarbamates analog inhibits the reaction [Dimethylformamide results in increased positive regulation of reactive oxygen species biosynthetic process], in Liver, Cell Line (PMID 29984871)
- U 0126 inhibits the reaction [Dimethylformamide results in increased positive regulation of reactive oxygen species biosynthetic process], in Liver, Cell Line (PMID 31875996)
- Dimethylformamide results in increased reactive oxygen species biosynthetic process, in Liver, Cell Line (PMID 26387567)
